MNXR189852: Sulfate adenyltransferase

Reaction: adenosine 5'-phosphosulfate + GDP + diphosphate + phosphate = GTP + ATP + sulfate + H2O
Mass and charge balanced.
Compounds:
- adenosine 5'-phosphosulfate (MNXM1103086; chebi:58243), C10H12N5O10PS, charge -2, SMILES NC1=NC=NC2=C1N=CN2[C@@H]1O[C@H](COP(=O)([O-])OS(=O)(=O)[O-])[C@@H](O)[C@H]1O
- GDP (MNXM1103285; chebi:58189), C10H12N5O11P2, charge -3, SMILES NC1=NC2=C(N=CN2[C@@H]2O[C@H](COP(=O)([O-])OP(=O)([O-])[O-])[C@@H](O)[C@H]2O)C(=O)N1
- diphosphate (MNXM11; chebi:33019), HO7P2, charge -3, SMILES [H]OP(=O)([O-])OP(=O)([O-])[O-]
- phosphate (MNXM9; chebi:43474), HO4P, charge -2, SMILES [H]OP(=O)([O-])[O-]
- GTP (MNXM1103553; chebi:37565), C10H12N5O14P3, charge -4, SMILES NC1=NC2=C(N=CN2[C@@H]2O[C@H](COP(=O)([O-])OP(=O)([O-])OP(=O)([O-])[O-])[C@@H](O)[C@H]2O)C(=O)N1
- ATP (MNXM3; chebi:30616), C10H12N5O13P3, charge -4, SMILES NC1=NC=NC2=C1N=CN2[C@@H]1O[C@H](COP(=O)([O-])OP(=O)([O-])OP(=O)([O-])[O-])[C@@H](O)[C@H]1O
- sulfate (MNXM58; chebi:16189), O4S, charge -2, SMILES O=S(=O)([O-])[O-]
- H2O (WATER; mnx:WATER), H2O, charge 0, SMILES [H]O[H]
EC numbers: 2.7.7.4 (sulfate adenylyltransferase)

The same reaction in each source database:
- BiGG SADT2 (Sulfate adenyltransferase): Adenosine 5'-phosphosulfate + GDP C10H12N5O11P2 + Phosphate + Diphosphate = ATP C10H12N5O13P3 + GTP C10H12N5O14P3 + H2O H2O + Sulfate
- ModelSEED rxn09240 (Sulfate adenyltransferase; SADT2; Sulfateadenyltransferase): H2O + ATP + GTP + Sulfate = Phosphate + PPi + GDP + H+ + APS
- VMH SADT2: Water + ATP + GTP + sulfate => hydrogenphosphate + Diphosphate + GDP + 5-adenylyl sulfate(2-)
